Decreased, Glomerular filtration leads to Occurrence, Kidney toxicity
Key event relationship 829, AOP-Wiki
Upstream event: Decreased, Glomerular filtration
Downstream event: Occurrence, Kidney toxicity

Taxa (evidence): Sprague-Dawley, human

Part of:
- Kidney dysfunction by decreased thyroid hormone (AOP 128)